CLEC17A: pathway-derived functional interactions
Reactome functional interaction network. Organism: Homo sapiens.

- CLEC17A is acted on by [expression control] CEBPB, TCF12.